MNXR113021: (2E,6E)-farnesyl-diphosphate diphosphate-lyase [(-)-alpha-gurjunene-forming]

Reaction: diphosphate + (-)-alpha-gurjunene = (2E,6E)-farnesyl diphosphate
Mass and charge balanced.
Compounds:
- diphosphate (MNXM11; chebi:33019), HO7P2, charge -3, SMILES [H]OP(=O)([O-])OP(=O)([O-])[O-]
- (-)-alpha-gurjunene (MNXM4893; chebi:61699), C15H24, charge 0, SMILES CC1=C2[C@H](CC1)[C@H](C)CC[C@@H]1[C@H]2C1(C)C
- (2E,6E)-farnesyl diphosphate (MNXM1363833; chebi:175763), C15H25O7P2, charge -3, SMILES CC(C)=CCC/C(C)=C/CC/C(C)=C/COP(=O)([O-])OP(=O)([O-])[O-]
EC numbers: 4.2.3.72 (alpha-gurjunene synthase)

The same reaction in each source database:
- KEGG R09606 ((2E,6E)-farnesyl-diphosphate diphosphate-lyase [(-)-alpha-gurjunene-forming]): trans,trans-Farnesyl diphosphate <=> (-)-alpha-Gurjunene + Diphosphate
- MetaCyc RXN-11910: (2E,6E)-farnesyl diphosphate => (-)-alpha-gurjunene + diphosphate
- Rhea 29507: (2E,6E)-farnesyl diphosphate = (-)-alpha-gurjunene + diphosphate
- ModelSEED rxn16448 ((2E,6E)-farnesyl-diphosphate diphosphate-lyase [(-)-alpha-gurjunene-forming]; R09606; alpha-gurjunene synthase): Farnesyldiphosphate = PPi + H+ + (-)-alpha-Gurjunene
